Curated chemical-gene interactions, Comparative Toxicogenomics Database
Organism: Rattus norvegicus

The compound binds to protein:
- Gabra1, Gabra2 (PMID 8397295)

The compound affects the expression of mRNA:
- Sstr3 (PMID 16162846)

Interactions in context:
- alphaxalone promotes the reaction [the compound binds to GABRA1 protein] (PMID 8397295)
- Pentobarbital promotes the reaction [the compound binds to GABRA1 protein] (PMID 8397295)
- alphaxalone promotes the reaction [the compound binds to GABRA2 protein] (PMID 8397295)
- Pentobarbital promotes the reaction [the compound binds to GABRA2 protein] (PMID 8397295)

Compound: Flunitrazepam (MeSH D005445)
